# lignin peroxidase
EC 1.11.1.14
Class: Oxidoreductases > Acting on a peroxide as acceptor > Peroxidases
Systematic name: 1-(3,4-dimethoxyphenyl)-2-(2-methoxyphenoxy)propane-1,3-diol:hydrogen-peroxide oxidoreductase
Also called: diarylpropane oxygenase; ligninase I; diarylpropane peroxidase; LiP; diarylpropane:oxygen,hydrogen-peroxide oxidoreductase (C-C-bond-cleaving); 1,2-bis(3,4-dimethoxyphenyl)propane-1,3-diol:hydrogen-peroxide oxidoreductase (incorrect); (3,4-dimethoxyphenyl)methanol:hydrogen-peroxide oxidoreductase

Reaction:
  (1) 1-(3,4-dimethoxyphenyl)-2-(2-methoxyphenoxy)propane-1,3-diol + H2O2 = 3,4-dimethoxybenzaldehyde + 2-methoxyphenol + glycolaldehyde + H2O
  (2) 2 (3,4-dimethoxyphenyl)methanol + H2O2 = 2 (3,4-dimethoxyphenyl)methanol radical + 2 H2O

Reactions in KEGG:
  1,2-Bis(3,4-dimethoxyphenyl)propane-1,3-diol + Hydrogen peroxide <=> Veratraldehyde + 1-(3,4-Dimethoxyphenyl)ethane-1,2-diol + H2O (R04461)
  1-(3,4-Dimethoxyphenyl)-2-(2-methoxyphenoxy)propane-1,3-diol + Hydrogen peroxide <=> Veratraldehyde + o-Methoxyphenol + Glycolaldehyde + H2O (R11501)
  2 (3,4-Dimethoxyphenyl)methanol + Hydrogen peroxide <=> 2 (3,4-Dimethoxyphenyl)methanol radical + 2 H2O (R11502)

Substrates:
  1-(3,4-dimethoxyphenyl)-2-(2-methoxyphenoxy)propane-1,3-diol; H2O2; (3,4-dimethoxyphenyl)methanol

Products:
  3,4-dimethoxybenzaldehyde; 2-methoxyphenol; glycolaldehyde; H2O; (3,4-dimethoxyphenyl)methanol radical

Comment:
  A hemoprotein, involved in the oxidative breakdown of lignin by white-rot basidiomycete fungi. The reaction involves an initial oxidation of the heme iron by hydrogen peroxide, forming compound I (FeIV=O radical cation) at the active site. A single one-electron reduction of compound I by an electron derived from a substrate molecule yields compound II (FeIV=O non-radical cation), followed by a second one-electron transfer that returns the enzyme to the ferric oxidation state. The electron transfer events convert the substrate molecule into a transient cation radical intermediate that fragments spontaneously. The enzyme can act on a wide range of aromatic compounds, including methoxybenzenes and nonphenolic beta-O-4 linked arylglycerol beta-aryl ethers, but cannot act directly on the lignin molecule, which is too large to fit into the active site. However larger lignin molecules can be degraded in the presence of veratryl alcohol. It has been suggested that the free radical that is formed when the enzyme acts on veratryl alcohol can diffuse into the lignified cell wall, where it oxidizes lignin and other organic substrates. In the presence of high concentration of hydrogen peroxide and lack of substrate, the enzyme forms a catalytically inactive form (compound III). This form can be rescued by interaction with two molecules of the free radical products. In the case of veratryl alcohol, such an interaction yields two molecules of veratryl aldehyde.

Orthologs:
  lignin peroxidase (LPO, K23515)

History:
  EC 1.11.1.14 created 1992, modified 2006, modified 2011, modified 2016

References:
  Kersten PJ et al. The ligninase of Phanerochaete chrysosporium generates cation radicals from methoxybenzenes. J Biol Chem 260:2609-12 (1985) PMID:2982828
  Paszczynski A et al. Comparison of ligninase-I and peroxidase-M2 from the white-rot fungus Phanerochaete chrysosporium. Arch Biochem Biophys 244:750-65 (1986) PMID:3080953
  Harvey PJ et al. Veratryl alcohol as a mediator and the role of radical cations in lignin biodegradation by Phanerochaete chrysosporium. FEBS Lett 195:242-246 (1986)
  Wariishi H et al. Lignin peroxidase compounds II and III. Spectral and kinetic characterization of reactions with peroxides. J Biol Chem 265:11137-42 (1990) PMID:2162833
  Cai DY and Tien M. Characterization of the oxycomplex of lignin peroxidases from Phanerochaete chrysosporium: equilibrium and kinetics studies. Biochemistry 29:2085-91 (1990) PMID:2328240
  Khindaria A et al. Veratryl alcohol oxidation by lignin peroxidase. Biochemistry 34:16860-9 (1995) PMID:8527462
  Khindaria A et al. Stabilization of the veratryl alcohol cation radical by lignin peroxidase. Biochemistry 35:6418-24 (1996) PMID:8639588
  Khindaria A et al. Detection and characterization of the lignin peroxidase compound II-veratryl alcohol cation radical complex. Biochemistry 36:14181-5 (1997) PMID:9369491
  Doyle WA et al. Two substrate interaction sites in lignin peroxidase revealed by site-directed mutagenesis. Biochemistry 37:15097-105 (1998) PMID:9790672
  Pollegioni L et al. Lignin-degrading enzymes. FEBS J 282:1190-213 (2015) PMID:25649492
